EC 1.13.11.33: arachidonate 15-lipoxygenase (BRENDA) (part 4 of 9)
Reaction: arachidonate + O2 = (5Z,8Z,11Z,13E)-(15S)-15-hydroperoxyicosa-5,8,11,13-tetraenoate

Wecksler, A.T.; Kenyon, V.; Deschamps, J.D.; Holman, T.R. Substrate specificity changes for human reticulocyte and epithelial 15-lipoxygenases reveal allosteric product regulation (2008), Biochemistry, 47, 7364-7375.
Organisms: Homo sapiens
Protein: isozymes 15-hLO-1 and 15-hLO-2
Natural substrates and products: arachidonate + O2 -> (5Z,8Z,11Z,13E)-(15S)-15-hydroperoxyeicosa-5,8,11,13-tetraenoate; linoleic acid + O2 -> (9Z,11E)-(13S)-13-hydroperoxy-octadeca-9,11-dienoate
Substrates and products: arachidonate + O2 -> (5Z,8Z,11Z,13E)-(15S)-15-hydroperoxyeicosa-5,8,11,13-tetraenoate (preferred substrate of isozyme 15-hLO-2, reaction of EC 1.13.11.33); linoleic acid + O2 -> (9Z,11E)-(13S)-13-hydroperoxy-octadeca-9,11-dienoate (preferred substrate of isozyme 15-hLO-1, reaction of EC 1.13.11.12); substrate specificity of 15-hLO isozymes, the specific activity is affected by cholate and lipoxygenation reaction products, e.g. 13-hydroperoxyoctadienoic acid changes the (kcat/Km)AA/(kcat/Km)LA ratio more than 5fold for 15-hLO-1 and 3fold for 15-hLO-2, while 12-(S)-hydroperoxyeicosatetraenoic acid affects only the ratio of 15-hLO-1 more than 5fold. In addition, 13-(S)-hydroxyoctadecadienoic acid and 12-(S)-hydroxyeicosatetraenoic acid also affect substrate specificity, indicating that iron oxidation is not responsible for the change in the (kcat/Km)AA/(kcat/Km)LA ratio, residues R402, F414, F352, I417, and M418 are located at the active site and involved in catalysis, presence of a product-activated, allosteric regulatory site for both 15-hLO isozymes, competitive substrate capture experiments, overview
Metals and ions: Fe2+ (required, iron content of the 15-hLO isozymes determined with a Finnigan inductively coupled plasma mass spectrometer, ICP-MS, using cobalt-EDTA as an internal standard)
KM: steady-state kinetics of isozymes 15-hLO-1 and 15-hLO-2 with arachidonate and linoleic acid in presence or absence of 0.2% sodium cholate, or of oxygenated fatty acids, overview
Source tissue: epithelial cell (isozyme 15-hLO-2); reticulocyte (isozyme 15-hLO-1)
pH optimum: 7.5 (assay at)
Temperature optimum: 22 °C (assay at)
Cloning: expression of isozyme 15-hLO-1 as His-tagged enzyme, and of untagged isozyme 15-hLO-2
Purification: recombinant His-tagged isozyme 15-hLO-1 by nickel affinity chromatography, recombinant untagged isozyme 15-hLO-2 by ion exchange chromatography
Names used: 15-hLO; 15-lipoxygenase

Huang, L.S.; Kim, M.R.; Jeong, T.S.; Sok, D.E. Linoleoyl lysophosphatidic acid and linoleoyl lysophosphatidylcholine are efficient substrates for mammalian lipoxygenases (2007), Biochim. Biophys. Acta, 1770, 1062-1070.
Organisms: Oryctolagus cuniculus
Natural substrates and products: arachidonate + O2 -> (5Z,8Z,11Z,13E)-(15S)-15-hydroperoxyeicosa-5,8,11,13-tetraenoate
Substrates and products: 1-linoleoyl lysophosphatidic acid + O2 -> (S)-hydroperoxy 1-linoleoyl lysophosphatidic acid (i.e. linoleoyl-lysoPA; product: major product); 1-linoleoyl lysophosphatidylcholine + O2 -> (S)-hydroperoxy 1-linoleoyl lysophosphatidylcholine (i.e. linoleoyl-lysoPC; product: major product); dilinoleoyl phosphatidic acid + O2 -> (S)-hydroperoxy dilinoleoyl phosphatidic acid (i.e. dilinoleoylPA); dilinoleoyl phosphatidylcholine + O2 -> (S)-hydroperoxy dilinoleoyl phosphatidylcholine (i.e. dilinoleoylPC); linoleic acid + O2 -> (9Z,11E)-(13S)-13-hydroperoxyoctadeca-9,11-dienoate; stereo-selectivity in LOX-catalyzed oxygenation of lysophospholipids, overview
KM: kinetics with lysophospholipid substrates; 0.0083 mM for 1-linoleoyl lysophosphatidic acid (pH 7.4, 25°C); 0.0121 mM for linoleic acid (pH 7.4, 25°C); 0.0175 mM for 1-linoleoyl lysophosphatidylcholine (pH 7.4, 25°C); 0.0717 mM for dilinoleoyl phosphatidylcholine (pH 7.4, 25°C); 0.09 mM for dilinoleoyl phosphatidic acid (pH 7.4, 25°C)
Specific activity: 0.668 µmol/min/mg (commercial preparation)
Source tissue: commercial preparation; reticulocyte
pH optimum: 7.4 (assay at)
Temperature optimum: 25 °C (assay at)
Names used: reticulocyte-type 15-lipoxygenase

Gulliksson, M.; Brunnstroem, A.; Johannesson, M.; Backman, L.; Nilsson, G.; Harvima, I.; Dahlen, B.; Kumlin, M.; Claesson, H. Expression of 15-lipoxygenase type-1 in human mast cells (2007), Biochim. Biophys. Acta, 1771, 1156-1165.
Organisms: Homo sapiens
Natural substrates and products: arachidonate + O2 -> (5Z,8Z,11Z,13E)-(15S)-15-hydroperoxyeicosa-5,8,11,13-tetraenoate (15-lipoxygenase type-1 is a prooxidant enzyme, which is expressed in asthmatic lungs leading to formation of pro- and anti-inflammatory mediators, overview; product: the product is further metabolized to 15(S)-hydroxyeicosatetranoic acid and 15-ketoeicosatetraenoic acid, the latter is the main product, pathway and mechanism, overview)
Substrates and products: arachidonate + O2 -> (5Z,8Z,11Z,13E)-(15S)-15-hydroperoxyeicosa-5,8,11,13-tetraenoate (immunohistochemic assay)
Activators (+): interleukin-4 induces the expression of 15-LO-1 in cord blood derived mast cells, CBMC
Source tissue: mast cell (from lungs of asthma patients, and from skin and cord blood)
Names used: 15-lipoxygenase type-1; 15-LO-1

Bakavoli, M.; Nikpour, M.; Rahimizadeh, M.; Saberi, M.R.; Sadeghian, H. Design and synthesis of pyrimido[4,5-b][1,4]benzothiazine derivatives, as potent 15-lipoxygenase inhibitors (2007), Bioorg. Med. Chem., 15, 2120-2126.
Organisms: Glycine max
Natural substrates and products: arachidonate + O2 -> (5Z,8Z,11Z,13E)-(15S)-15-hydroperoxyeicosa-5,8,11,13-tetraenoate
Substrates and products: linoleic acid + O2 -> ?
Inhibitors (-): 2-(4-ethylpiperazin-1-yl)4-methylpyrimido[4,5-b][1,4]benzothiazine; 4-methyl-2-(4-hydroxypiperidin-1-yl)pyrimido[4,5-b][1,4]benzothiazine; 4-methyl-2-(4-methylpiperazin-1-yl)pyrimido[4,5-b][1,4]benzothiazine; 4-methyl-2-(4-methylpiperidin-1-yl)pyrimido[4,5-b][1,4]benzothiazine; 4-methyl-2-(4-phenylpiperazin-1-yl)pyrimido[4,5-b][1,4]benzothiazine; 4-methyl-2-(morpholin-4-yl)pyrimido[4,5-b][1,4]benzothiazine; 4-methyl-2-(piperidin-1-yl)pyrimido[4,5-b][1,4]benzothiazine; 4-methyl-2-(pyrrolidin-1-yl)pyrimido[4,5-b][1,4]benzothiazine; docking experiments and qualitative structure-activity relationship, QSAR, data, overview
IC50: 0.018 mM for 4-methyl-2-(4-methylpiperazin-1-yl)pyrimido[4,5-b][1,4]benzothiazine (pH 9.0, 20°C); 0.034 mM for 2-(4-ethylpiperazin-1-yl)4-methylpyrimido[4,5-b][1,4]benzothiazine (pH 9.0, 20°C); 0.048 mM for 4-methyl-2-(pyrrolidin-1-yl)pyrimido[4,5-b][1,4]benzothiazine (pH 9.0, 20°C); 0.053 mM for 4-methyl-2-(morpholin-4-yl)pyrimido[4,5-b][1,4]benzothiazine (pH 9.0, 20°C); 0.058 mM for 4-methyl-2-(piperidin-1-yl)pyrimido[4,5-b][1,4]benzothiazine (pH 9.0, 20°C); 0.076 mM for 4-methyl-2-(4-methylpiperidin-1-yl)pyrimido[4,5-b][1,4]benzothiazine (pH 9.0, 20°C); 0.2 mM for 4-methyl-2-(4-hydroxypiperidin-1-yl)pyrimido[4,5-b][1,4]benzothiazine (above, pH 9.0, 20°C); 0.2 mM for 4-methyl-2-(4-phenylpiperazin-1-yl)pyrimido[4,5-b][1,4]benzothiazine (above, pH 9.0, 20°C)
pH optimum: 9 (assay at)
Temperature optimum: 20 °C (assay at)
Names used: 15-lipoxygenase; 15-LO; cf. EC 1.13.11.12

Deschamps, J.D.; Gautschi, J.T.; Whitman, S.; Johnson, T.A.; Gassner, N.C.; Crews, P.; Holman, T.R. Discovery of platelet-type 12-human lipoxygenase selective inhibitors by high-throughput screening of structurally diverse libraries (2007), Bioorg. Med. Chem., 15, 6900-6908.
Organisms: Homo sapiens
Protein: isozymes 15-hLO-1 and 15-hLO-2
Natural substrates and products: arachidonate + O2 -> (5Z,8Z,11Z,13E)-(15S)-15-hydroperoxyeicosa-5,8,11,13-tetraenoate
Inhibitors (-): alpha-mangostin (NSC30552, a natural product, caspase-3 pathway inhibitor, performs selective inhibition of 12-LO); dysidenin; michellamine B (NSC661755, potent but non-selective inhibitor, a natural anti-viral agent); development of an assay method for high throughput screening of libraries for platelet-type 12-hLO selective inhibitors, four organo-mercurial compounds with NCI library IDs NSC20410, NSC268879, NSC321237, and NSC321239, are also found to be selectively inhibitory, but not pursued further due to their potentially toxic side effects, overview; neodysidenin (natural product from marine sponge Dysidea herbacea from Papua New Guinea, extraction and purification, overview, steady-state inhibition kinetics, competitive mode of inhibition, selective for 12-LO); NSC172033 (a synthetic compound from the NCI library); NSC292213 (a synthetic compound from the NCI library); NSC617570 (a synthetic compound from the NCI library)
Ki: 0.008 mM for dysidenin (above, pH 7.5, recombinant isozyme 15-hLO-1); 0.5 mM for neodysidenin (above, pH 7.5, recombinant isozyme 15-hLO-1)
IC50: 0.0031 mM for alpha-mangostin (pH 7.5, recombinant isozyme 15-hLO-1); 0.0076 mM for michellamine B (pH 7.5, recombinant isozyme 15-hLO-1); 0.0094 mM for NSC172033 (pH 7.5, recombinant isozyme 15-hLO-1); 0.025 mM for NSC292213 (pH 7.5, recombinant isozyme 15-hLO-1); 0.05 mM for alpha-mangostin (above, pH 7.5, recombinant isozyme 15-hLO-2); 0.05 mM for NSC292213 (above, pH 7.5, recombinant isozyme 15-hLO-2); 0.05 mM for michellamine B (above, pH 7.5, recombinant isozyme 15-hLO-2); 0.05 mM for NSC172033 (above, pH 7.5, recombinant isozyme 15-hLO-2); 0.05 mM for NSC617570 (above, pH 7.5, recombinant isozyme 15-hLO-2); 0.5 mM for neodysidenin (above, pH 7.5, recombinant isozyme 15-hLO-1); 0.5 mM for NSC617570 (above, pH 7.5, recombinant isozyme 15-hLO-1)
pH optimum: 7.5 (assay at)
Cloning: expression of isozyme 15-hLO-2 in Spodoptera frugiperda Sf9 cells using the baculovirus transfection system, expression of N-terminally His6-tagged 15-hLO-1
Names used: human prostate epithelial 15-lipoxygenase-2; reticulocyte-type 15-human lipoxygenase

Vasquez-Martinez, Y.; Ohri, R.V.; Kenyon, V.; Holman, T.R.; Sepulveda-Boza, S. Structure-activity relationship studies of flavonoids as potent inhibitors of human platelet 12-hLO, reticulocyte 15-hLO-1, and prostate epithelial 15-hLO-2 (2007), Bioorg. Med. Chem., 15, 7408-7425.
Organisms: Homo sapiens
Protein: isozymes 15-hLO-1 and 15-hLO-2
Natural substrates and products: arachidonate + O2 -> (5Z,8Z,11Z,13E)-(15S)-15-hydroperoxyeicosa-5,8,11,13-tetraenoate
Substrates and products: arachidonate + O2 -> (5Z,8Z,11Z,13E)-(15S)-15-hydroperoxyeicosa-5,8,11,13-tetraenoate (preferred substrate of isozyme 15-hLO-2, reaction of EC 1.13.11.33); linoleic acid + O2 -> (9Z,11E)-(13S)-13-hydroperoxy-octadeca-9,11-dienoate (preferred substrate of isozyme 15-hLO-1, reaction of EC 1.13.11.12)
Inhibitors (-): 2-alkyl benzopyran-4-ones (weak inhibition of isozymes 15-hLO-1 and 15-hLO-2); 2-alkyl-6-hydroxy-4-H-benzopyran-4-one (weak inhibition of isozymes 15-hLO-1 and 15-hLO-2); 3'-chloro-7,8-dihydroxyisoflavone (weak inhibition of isozyme 15-hLO-2); 3-hydroxy-H-benzopyran-4-one derivatives (weak inhibition of isozymes 15-hLO-1 and 15-hLO-2); 4',6,7-trihydroxyisoflavan; 4',6,7-trihydroxyisoflavanone (weak inhibition of isozyme 15-hLO-2); 4',6,7-trihydroxyisoflavone (weak inhibition of isozyme 15-hLO-2); 4'-chloro-7,8-dihydroxyisoflavone (weak inhibition of isozyme 15-hLO-2); 6,7-dihydroxy-2-t-butylbenzopyran-4-one (weak inhibition of isozyme 15-hLO-2); 6,7-dihydroxy-3',4'-methylenedioxyisoflavan; 6,7-dihydroxy-3'-methylisoflavan; 6,7-dihydroxy-3'-methylisoflavanone (weak inhibition of isozyme 15-hLO-2); 6,7-dihydroxy-4'-methoxyisoflavan; 6,7-dihydroxy-4'-methoxyisoflavanone (weak inhibition of isozyme 15-hLO-2); 6,7-dihydroxyisoflavones (weak inhibition of isozymes 15-hLO-1 and 15-hLO-2); 6-hydroxy-2-pentyl-4H-benzopyran-4-one (weak inhibition of isozyme 15-hLO-2); 7,8-dihydroxy-3',4'-dimethoxyisoflavan; 7,8-dihydroxy-3'-methylisoflavone (weak inhibition of isozyme 15-hLO-2); 7,8-dihydroxy-3'-trifluoromethylisoflavone (weak inhibition of isozyme 15-hLO-2); 7,8-dihydroxy-4'-methoxyisoflavan; 7,8-dihydroxy-4'-methylisoflavan; 7,8-dihydroxy-4'-methylisoflavone (weak inhibition of isozyme 15-hLO-2); 7,8-dihydroxyisoflavone (weak inhibition of isozyme 15-hLO-2); 7-hydroxy-H-benzopyran-4-one derivatives (weak inhibition of isozymes 15-hLO-1 and 15-hLO-2); comparison of structural requirements for flavonoid inhibitory potency and selectivity against platelet 12-hLO, EC 1.13.11.31, and reticulocyte 15-hLO-1 and prostate epithelial 15-hLO-2, overview, catechols are essential for high potency, isoflavones and isoflavanones tend to select against 12-hLO, isoflavans tend to select against isozyme 15-hLO-1, but few flavonoids target isozyme 15-hLO-2, molecular modeling analysis, overview
IC50: 0.00015 mM for 6,7-dihydroxy-4'-methoxyisoflavan (pH 7.5, 22°C, isozyme 15-hLO-1); 0.00021 mM for 6,7-dihydroxy-3'-methylisoflavan (pH 7.5, 22°C, isozyme 15-hLO-1); 0.00021 mM for 6,7-dihydroxy-3'-methylisoflavanone (pH 7.5, 22°C, isozyme 15-hLO-1); 0.00035 mM for 6,7-dihydroxy-3',4'-methylenedioxyisoflavan (pH 7.5, 22°C, isozyme 15-hLO-1); 0.00051 mM for 4',6,7-trihydroxyisoflavan (pH 7.5, 22°C, isozyme 15-hLO-1); 0.0016 mM for 6,7-dihydroxy-4'-methoxyisoflavanone (pH 7.5, 22°C, isozyme 15-hLO-2); 0.0037 mM for 7,8-dihydroxy-4'-methoxyisoflavan (pH 7.5, 22°C, isozyme 15-hLO-1); 0.0038 mM for 4',6,7-trihydroxyisoflavanone (pH 7.5, 22°C, isozyme 15-hLO-2); 0.0057 mM for 7,8-dihydroxy-4'-methylisoflavan (pH 7.5, 22°C, isozyme 15-hLO-1); 0.0062 mM for 3'-chloro-7,8-dihydroxyisoflavone (pH 7.5, 22°C, isozyme 15-hLO-1); 0.0078 mM for 7,8-dihydroxy-4'-methylisoflavone (pH 7.5, 22°C, isozyme 15-hLO-1); 0.0083 mM for 7,8-dihydroxy-3'-trifluoromethylisoflavone (pH 7.5, 22°C, isozyme 15-hLO-1); 0.0083 mM for 6,7-dihydroxy-3'-methylisoflavan (pH 7.5, 22°C, isozyme 15-hLO-2); 0.009 mM for 4'-chloro-7,8-dihydroxyisoflavone (pH 7.5, 22°C, isozyme 15-hLO-1); 0.011 mM for 7,8-dihydroxy-3'-methylisoflavone (pH 7.5, 22°C, isozyme 15-hLO-1); 0.013 mM for 7,8-dihydroxyisoflavone (pH 7.5, 22°C, isozyme 15-hLO-1); 0.014 mM for 6,7-dihydroxy-3'-methylisoflavanone (pH 7.5, 22°C, isozyme 15-hLO-2); 0.016 mM for 6,7-dihydroxy-3',4'-methylenedioxyisoflavan (pH 7.5, 22°C, isozyme 15-hLO-2); 0.018 mM for 6,7-dihydroxy-2-t-butylbenzopyran-4-one (pH 7.5, 22°C, isozyme 15-hLO-1); 0.019 mM for 6,7-dihydroxy-4'-methoxyisoflavanone (pH 7.5, 22°C, isozyme 15-hLO-1); 0.038 mM for 6-hydroxy-2-pentyl-4H-benzopyran-4-one (pH 7.5, 22°C, isozyme 15-hLO-1); 0.049 mM for 4',6,7-trihydroxyisoflavone (pH 7.5, 22°C, isozyme 15-hLO-1); 0.071 mM for 4',6,7-trihydroxyisoflavan (pH 7.5, 22°C, isozyme 15-hLO-2); 0.1 mM for 7,8-dihydroxy-3',4'-dimethoxyisoflavan (above, pH 7.5, 22°C, isozyme 15-hLO-1); 0.1 mM for 4',6,7-trihydroxyisoflavanone (above, pH 7.5, 22°C, isozyme 15-hLO-1); 0.1 mM for 7,8-dihydroxy-4'-methylisoflavan (above, pH 7.5, 22°C, isozyme 15-hLO-2); 0.1 mM for 7,8-dihydroxy-3',4'-dimethoxyisoflavan (above, pH 7.5, 22°C, isozyme 15-hLO-2); 0.1 mM for 7,8-dihydroxy-4'-methoxyisoflavan (above, pH 7.5, 22°C, isozyme 15-hLO-2); 0.1 mM for 6,7-dihydroxy-4'-methoxyisoflavan (above, pH 7.5, 22°C, isozyme 15-hLO-2)
Source tissue: epithelial cell (isozyme 15-hLO-2); prostate (epithelium, isozyme 15-hLO-2); reticulocyte (isozyme 15-hLO-1)
pH optimum: 7.5 (assay at)
Temperature optimum: 22 °C (assay at room temperature)
Cloning: expression of His-tagged isozyme 15-hLO-1, expression of isozyme 15-hLO-2 in Spodoptera frugiperda Sf9 cells using the baculovirus transfection system
Purification: recombinant isozyme 15-hLO-2 from Spodoptera frugiperda Sf9 cells by anion exchange chromatography, recombinant His-tagged isozyme 15-hLO-1
Names used: 15-hLO; cf. EC 1.13.11.12

Russell, W.R.; Scobbie, L.; Duthie, G.G.; Chesson, A. Inhibition of 15-lipoxygenase-catalysed oxygenation of arachidonic acid by substituted benzoic acids (2008), Bioorg. Med. Chem., 16, 4589-4593.
Organisms: Glycine max
Natural substrates and products: arachidonate + O2 -> (5Z,8Z,11Z,13E)-(15S)-15-hydroperoxyeicosa-5,8,11,13-tetraenoate
Inhibitors (-): 2,3-Dihydroxybenzoic acid (47.7% inhibition at 0.015 mM, active site binding structure); 2,4-dihydroxybenzoic acid (49.9% inhibition at 0.015 mM, active site binding structure); 2,5-dihydroxybenzoic acid (21.2% inhibition at 0.015 mM, active site binding structure); 2-hydroxybenzoic acid (46.0% inhibition at 0.015 mM, active site binding structure); 3,4,5-Trihydroxybenzoic acid (60.5% inhibition at 0.015 mM, active site binding structure); 3,4-dihydroxybenzoic acid (51.6% inhibition at 0.015 mM, active site binding structure; 73.3% inhibition at 0.015 mM, active site binding structure); 3,5-Dihydroxybenzoic acid (58.1% inhibition at 0.015 mM, active site binding structure); 3-Hydroxybenzoic acid (47.6% inhibition at 0.015 mM, active site binding structure); 4-hydroxy-3-methoxybenzoic acid (45.4% inhibition at 0.015 mM, active site binding structure); 4-hydroxybenzoic acid (47.0% inhibition at 0.015 mM, active site binding structure); benzoic acid (48.4% inhibition at 0.015 mM, active site binding structure); caffeic acid (36.2% inhibition at 0.015 mM); no inhibition by 2,6-dihydroxybenzoic acid
Names used: 15-lipoxygenase

Sadeghian, H.; Seyedi, S.M.; Saberi, M.R.; Arghiani, Z.; Riazi, M. Design and synthesis of eugenol derivatives, as potent 15-lipoxygenase inhibitors (2008), Bioorg. Med. Chem., 16, 890-901.
Organisms: Glycine max, Homo sapiens
Protein: isozymes 15-HLOa and 15-HLOb [Homo sapiens]
Substrates and products: linoleic acid + O2 -> (9Z,11E)-(13S)-13-hydroperoxy-octadeca-9,11-dienoate (reaction of EC 1.13.11.12) [Glycine max]
Inhibitors (-): 4-allyl-2-methoxyphenyl 1-adamantanecarboxylate [Glycine max, Homo sapiens]; 4-allyl-2-methoxyphenyl 1-cyclohexanecarboxylate [Glycine max, Homo sapiens]; 4-allyl-2-methoxyphenyl 2-chlorobenzoate [Glycine max, Homo sapiens]; 4-allyl-2-methoxyphenyl 2-fluorobenzoate [Glycine max, Homo sapiens]; 4-allyl-2-methoxyphenyl 2-methylbenzoate [Glycine max, Homo sapiens]; 4-allyl-2-methoxyphenyl 2-pyridinecarboxylate [Glycine max, Homo sapiens]; 4-allyl-2-methoxyphenyl 3-chlorobenzoate [Glycine max, Homo sapiens]; 4-allyl-2-methoxyphenyl 3-fluorobenzoate [Glycine max, Homo sapiens]; 4-allyl-2-methoxyphenyl 3-methoxybenzoate [Glycine max, Homo sapiens]; 4-allyl-2-methoxyphenyl 3-methylbenzoate [Glycine max, Homo sapiens]; 4-allyl-2-methoxyphenyl 4-chlorobenzoate [Glycine max, Homo sapiens]; 4-allyl-2-methoxyphenyl 4-fluorobenzoate [Glycine max, Homo sapiens]; 4-allyl-2-methoxyphenyl 4-methoxybenzoate [Glycine max, Homo sapiens]; 4-allyl-2-methoxyphenyl 4-methylbenzoate [Glycine max, Homo sapiens]; 4-allyl-2-methoxyphenyl benzoate [Glycine max, Homo sapiens]; 4-allyl-2-methoxyphenyl isonicotinate [Glycine max, Homo sapiens]; 4-allyl-2-methoxyphenyl nicotinate [Glycine max, Homo sapiens]; quantitative structure activity relationship analysis using crystal structure, PDB ID 1IK3, EC 1.13.11.12, of the enzyme in complex with 13(S)-hydroperoxy-9(Z)-2,11(E)-octadecadienoic acid, docking studies, inhibitor binding structures, overview [Glycine max]; docking studies, inhibitor binding structures, overview [Homo sapiens]
IC50: 0.000017 mM for 4-allyl-2-methoxyphenyl 1-adamantanecarboxylate [Glycine max]; 0.0017 mM for 4-allyl-2-methoxyphenyl nicotinate [Glycine max]; 0.0021 mM for 4-allyl-2-methoxyphenyl 3-fluorobenzoate [Glycine max]; 0.0022 mM for 4-allyl-2-methoxyphenyl 1-cyclohexanecarboxylate [Glycine max]; 0.0023 mM for 4-allyl-2-methoxyphenyl isonicotinate [Glycine max]; 0.0044 mM for 4-allyl-2-methoxyphenyl benzoate [Glycine max]; 0.0052 mM for 4-allyl-2-methoxyphenyl 3-chlorobenzoate [Glycine max]; 0.0067 mM for 4-allyl-2-methoxyphenyl 2-fluorobenzoate [Glycine max]; 0.0072 mM for 4-allyl-2-methoxyphenyl 4-fluorobenzoate [Glycine max]; 0.0114 mM for 4-allyl-2-methoxyphenyl 3-methylbenzoate [Glycine max]; 0.0146 mM for 4-allyl-2-methoxyphenyl 4-methylbenzoate [Glycine max]; 0.019 mM for 4-allyl-2-methoxyphenyl 4-methoxybenzoate [Glycine max]; 0.023 mM for 4-allyl-2-methoxyphenyl 3-methoxybenzoate [Glycine max]; 0.0333 mM for 4-allyl-2-methoxyphenyl 2-pyridinecarboxylate [Glycine max]; 0.0772 mM for 4-allyl-2-methoxyphenyl 2-methylbenzoate [Glycine max]; 0.1343 mM for 4-allyl-2-methoxyphenyl 4-chlorobenzoate [Glycine max]; 0.168 mM for 4-allyl-2-methoxyphenyl 2-chlorobenzoate [Glycine max]
Names used: 15-hLO [Homo sapiens]; 15-lipoxygenase [Homo sapiens, Glycine max]; arachidonic acid 15-lipoxygenase [Glycine max]; cf. EC 1.13.11.12 [Glycine max]; SLO [Glycine max]; soybean 15-lipoxygenase [Glycine max]; soybean lipoxygenase-3 [Glycine max]

Weinstein, D.S.; Liu, W.; Ngu, K.; Langevine, C.; Combs, D.W.; Zhuang, S.; Chen, C.; Madsen, C.S.; Harper, T.W.; Robl, J.A. Discovery of selective imidazole-based inhibitors of mammalian 15-lipoxygenase: highly potent against human enzyme within a cellular environment (2007), Bioorg. Med. Chem. Lett., 17, 5115-5120.
Organisms: Homo sapiens
Natural substrates and products: arachidonate + O2 -> (5Z,8Z,11Z,13E)-(15S)-15-hydroperoxyeicosa-5,8,11,13-tetraenoate
Inhibitors (-): 4-(2-chlorophenyl)-N-[2-[5-(4-methoxyphenyl)-2-thioformyl-1H-imidazol-4-yl]ethyl]piperazine-1-sulfonamide; 4-(3,4-dichlorophenyl)-N-[2-[5-(4-methoxyphenyl)-2-phenyl-1H-imidazol-4-yl]ethyl]piperazine-1-sulfonamide; 4-(3,4-dichlorophenyl)-N-[2-[5-(4-methoxyphenyl)-2-thioformyl-1H-imidazol-4-yl]ethyl]piperazine-1-sulfonamide; 4-butyl-N-[2-[5-(4-methoxyphenyl)-2-thioformyl-1H-imidazol-4-yl]ethyl]piperazine-1-sulfonamide; 4-pentyl-N-(2-[2-phenyl-5-[4-(trifluoromethyl)phenyl]-1H-imidazol-4-yl]ethyl)benzenesulfonamide; 4-pentyl-N-[2-(5-phenyl-1H-imidazol-4-yl)ethyl]benzenesulfonamide; 4-pentyl-N-[2-(5-phenyl-2-pyrazin-2-yl-1H-imidazol-4-yl)ethyl]benzenesulfonamide; 4-pentyl-N-[2-(5-phenyl-2-pyridin-2-yl-1H-imidazol-4-yl)ethyl]benzenesulfonamide; 4-pentyl-N-[2-(5-phenyl-2-pyridin-3-yl-1H-imidazol-4-yl)ethyl]benzenesulfonamide; 4-pentyl-N-[2-(5-phenyl-2-pyridin-4-yl-1H-imidazol-4-yl)ethyl]benzenesulfonamide; 4-pentyl-N-[2-(5-phenyl-2-thioformyl-1H-imidazol-4-yl)ethyl]benzenesulfonamide; 4-pentyl-N-[3-(5-phenyl-2-thioformyl-1H-imidazol-4-yl)propyl]benzenesulfonamide; synthesis and evaluation of 2,4,5-tri-substituted imidazoles, which show highly potent inhibition of 15-lipoxygenase with excellent selectivity over the lipoxygenases 5-LO, EC 1.13.11.34, and platelet 12-LO, EC 1.13.11.31; N'-[2-[5-(4-methoxyphenyl)-2-phenyl-1H-imidazol-4-yl]ethyl]-N-methyl-N-[(3R)-1-phenoxypyrrolidin-3-yl]sulfamide; N'-[2-[5-(4-methoxyphenyl)-2-phenyl-1H-imidazol-4-yl]ethyl]-N-methyl-N-[(3S)-1-phenoxypyrrolidin-3-yl]sulfamide; N'-[2-[5-(4-methoxyphenyl)-2-thioformyl-1H-imidazol-4-yl]ethyl]-N-methyl-N-[(3R)-1-phenoxypyrrolidin-3-yl]sulfamide; N-ethyl-N'-[2-[5-(4-methoxyphenyl)-2-thioformyl-1H-imidazol-4-yl]ethyl]-N-[(3R)-1-(1-methyl-1-phenylethyl)pyrrolidin-3-yl]sulfamide; N-ethyl-N-[(3R)-1-[1-(4-fluorophenyl)ethyl]pyrrolidin-3-yl]-N'-[2-[5-(4-methoxyphenyl)-2-thioformyl-1H-imidazol-4-yl]ethyl]sulfamide; N-[(3R)-1-(3,4-dichlorobenzyl)pyrrolidin-3-yl]-N'-[2-[5-(4-methoxyphenyl)-2-thioformyl-1H-imidazol-4-yl]ethyl]-N-methylsulfamide; N-[2-(2,5-diphenyl-1H-imidazol-4-yl)ethyl]-4-methylbenzenesulfonamide; N-[2-(2,5-diphenyl-1H-imidazol-4-yl)ethyl]-4-pentylbenzenesulfonamide; N-[2-(2-cyclopropyl-5-phenyl-1H-imidazol-4-yl)ethyl]-4-pentylbenzenesulfonamide; N-[2-(2-methyl-5-phenyl-1H-imidazol-4-yl)ethyl]-4-pentylbenzenesulfonamide; N-[2-(2-tert-butyl-5-phenyl-1H-imidazol-4-yl)ethyl]-4-pentylbenzenesulfonamide; N-[2-[2-(2-methyl-1,3-thiazol-4-yl)-5-phenyl-1H-imidazol-4-yl]ethyl]-4-pentylbenzenesulfonamide; N-[2-[2-(3-nitrophenyl)-5-phenyl-1H-imidazol-4-yl]ethyl]-4-pentylbenzenesulfonamide; N-[2-[2-(4-chlorophenyl)-5-phenyl-1H-imidazol-4-yl]ethyl]-4-pentylbenzenesulfonamide; N-[2-[2-(4-methoxyphenyl)-5-phenyl-1H-imidazol-4-yl]ethyl]-4-pentylbenzenesulfonamide; N-[2-[2-(4-methylphenyl)-5-phenyl-1H-imidazol-4-yl]ethyl]-4-pentylbenzenesulfonamide; N-[2-[5-(3-methoxyphenyl)-2-phenyl-1H-imidazol-4-yl]ethyl]-4-pentylbenzenesulfonamide; N-[2-[5-(4-fluorophenyl)-2-phenyl-1H-imidazol-4-yl]ethyl]-4-pentylbenzenesulfonamide; N-[2-[5-(4-methoxyphenyl)-2-phenyl-1H-imidazol-4-yl]ethyl]-4-pentylbenzenesulfonamide; N-[2-[5-(4-methoxyphenyl)-2-phenyl-1H-imidazol-4-yl]ethyl]-4-phenylpiperazine-1-sulfonamide; N-[2-[5-(4-methoxyphenyl)-2-phenyl-1H-imidazol-4-yl]ethyl]-N'-[(3R)-1-phenoxypyrrolidin-3-yl]sulfamide; N-[2-[5-(4-methoxyphenyl)-2-phenyl-1H-imidazol-4-yl]ethyl]-N'-[(3S)-1-phenoxypyrrolidin-3-yl]sulfamide; N-[2-[5-(4-methoxyphenyl)-2-thioformyl-1H-imidazol-4-yl]ethyl]-4-pentylpiperazine-1-sulfonamide; N-[3-(2,5-diphenyl-1H-imidazol-4-yl)propyl]-4-pentylbenzenesulfonamide
IC50: 0.000006 mM for 4-pentyl-N-[2-(5-phenyl-2-thioformyl-1H-imidazol-4-yl)ethyl]benzenesulfonamide (versus substrate linoleic acid); 0.000013 mM for 4-pentyl-N-[2-(5-phenyl-2-thioformyl-1H-imidazol-4-yl)ethyl]benzenesulfonamide (versus substrate arachidonic acid); 0.000014 mM for N-[2-[5-(4-methoxyphenyl)-2-phenyl-1H-imidazol-4-yl]ethyl]-4-pentylbenzenesulfonamide (versus substrate linoleic acid); 0.000021 mM for N-[2-[2-(4-chlorophenyl)-5-phenyl-1H-imidazol-4-yl]ethyl]-4-pentylbenzenesulfonamide (versus substrate linoleic acid); 0.000033 mM for N-[2-(2,5-diphenyl-1H-imidazol-4-yl)ethyl]-4-pentylbenzenesulfonamide (versus substrate linoleic acid); 0.00005 mM for N-[2-[5-(4-methoxyphenyl)-2-phenyl-1H-imidazol-4-yl]ethyl]-4-pentylbenzenesulfonamide (versus substrate arachidonic acid); 0.000053 mM for 4-pentyl-N-[3-(5-phenyl-2-thioformyl-1H-imidazol-4-yl)propyl]benzenesulfonamide (versus substrate linoleic acid); 0.000059 mM for N-[2-[5-(4-fluorophenyl)-2-phenyl-1H-imidazol-4-yl]ethyl]-4-pentylbenzenesulfonamide (versus substrate linoleic acid); 0.000072 mM for 4-pentyl-N-(2-[2-phenyl-5-[4-(trifluoromethyl)phenyl]-1H-imidazol-4-yl]ethyl)benzenesulfonamide (versus substrate linoleic acid); 0.000082 mM for N-[2-[5-(3-methoxyphenyl)-2-phenyl-1H-imidazol-4-yl]ethyl]-4-pentylbenzenesulfonamide (versus substrate linoleic acid); 0.000087 mM for 4-pentyl-N-[2-(5-phenyl-2-pyridin-4-yl-1H-imidazol-4-yl)ethyl]benzenesulfonamide (versus substrate linoleic acid); 0.000099 mM for N-[2-[2-(3-nitrophenyl)-5-phenyl-1H-imidazol-4-yl]ethyl]-4-pentylbenzenesulfonamide (versus substrate linoleic acid); 0.00014 mM for N-[3-(2,5-diphenyl-1H-imidazol-4-yl)propyl]-4-pentylbenzenesulfonamide (versus substrate linoleic acid); 0.000162 mM for N-[2-(2,5-diphenyl-1H-imidazol-4-yl)ethyl]-4-pentylbenzenesulfonamide (versus substrate arachidonic acid); 0.000261 mM for N-[2-[5-(4-fluorophenyl)-2-phenyl-1H-imidazol-4-yl]ethyl]-4-pentylbenzenesulfonamide (versus substrate arachidonic acid); 0.000364 mM for N-[2-(2,5-diphenyl-1H-imidazol-4-yl)ethyl]-4-methylbenzenesulfonamide (versus substrate linoleic acid); 0.000372 mM for 4-pentyl-N-(2-[2-phenyl-5-[4-(trifluoromethyl)phenyl]-1H-imidazol-4-yl]ethyl)benzenesulfonamide (versus substrate arachidonic acid); 0.000396 mM for 4-pentyl-N-[3-(5-phenyl-2-thioformyl-1H-imidazol-4-yl)propyl]benzenesulfonamide (versus substrate arachidonic acid); 0.000531 mM for N-[2-[5-(3-methoxyphenyl)-2-phenyl-1H-imidazol-4-yl]ethyl]-4-pentylbenzenesulfonamide (versus substrate arachidonic acid); 0.00056 mM for 4-pentyl-N-[2-(5-phenyl-2-pyridin-3-yl-1H-imidazol-4-yl)ethyl]benzenesulfonamide (versus substrate linoleic acid); 0.00072 mM for N-[2-[2-(2-methyl-1,3-thiazol-4-yl)-5-phenyl-1H-imidazol-4-yl]ethyl]-4-pentylbenzenesulfonamide (versus substrate linoleic acid); 0.000914 mM for N-[3-(2,5-diphenyl-1H-imidazol-4-yl)propyl]-4-pentylbenzenesulfonamide (versus substrate arachidonic acid); 0.00097 mM for 4-pentyl-N-[2-(5-phenyl-2-pyridin-2-yl-1H-imidazol-4-yl)ethyl]benzenesulfonamide (versus substrate linoleic acid); 0.0011 mM for N-[2-[2-(3-nitrophenyl)-5-phenyl-1H-imidazol-4-yl]ethyl]-4-pentylbenzenesulfonamide (versus substrate arachidonic acid); 0.0011 mM for N-[2-[2-(4-chlorophenyl)-5-phenyl-1H-imidazol-4-yl]ethyl]-4-pentylbenzenesulfonamide (versus substrate arachidonic acid); 0.00192 mM for N-[2-(2-tert-butyl-5-phenyl-1H-imidazol-4-yl)ethyl]-4-pentylbenzenesulfonamide (versus substrate linoleic acid); 0.0028 mM for N-[2-(2,5-diphenyl-1H-imidazol-4-yl)ethyl]-4-methylbenzenesulfonamide (versus substrate arachidonic acid); 0.00281 mM for 4-pentyl-N-[2-(5-phenyl-2-pyrazin-2-yl-1H-imidazol-4-yl)ethyl]benzenesulfonamide (versus substrate linoleic acid); 0.003 mM for N-ethyl-N-[(3R)-1-[1-(4-fluorophenyl)ethyl]pyrrolidin-3-yl]-N'-[2-[5-(4-methoxyphenyl)-2-thioformyl-1H-imidazol-4-yl]ethyl]sulfamide (versus substrate linoleic acid); 0.003 mM for N-[2-[2-(4-methylphenyl)-5-phenyl-1H-imidazol-4-yl]ethyl]-4-pentylbenzenesulfonamide (versus substrate linoleic acid)
IC50: 0.01 mM for N-[2-(2-cyclopropyl-5-phenyl-1H-imidazol-4-yl)ethyl]-4-pentylbenzenesulfonamide (above, versus substrate arachidonic acid); 0.01 mM for N-[2-(2-tert-butyl-5-phenyl-1H-imidazol-4-yl)ethyl]-4-pentylbenzenesulfonamide (above, versus substrate arachidonic acid); 0.01 mM for N-[2-(2-cyclopropyl-5-phenyl-1H-imidazol-4-yl)ethyl]-4-pentylbenzenesulfonamide (above, versus substrate linoleic acid); 0.01 mM for 4-pentyl-N-[2-(5-phenyl-1H-imidazol-4-yl)ethyl]benzenesulfonamide (above, versus substrate linoleic acid); 0.01 mM for N-[2-(2-methyl-5-phenyl-1H-imidazol-4-yl)ethyl]-4-pentylbenzenesulfonamide (above, versus substrate linoleic acid); 0.01 mM for N-[2-[2-(4-methoxyphenyl)-5-phenyl-1H-imidazol-4-yl]ethyl]-4-pentylbenzenesulfonamide (above, versus substrate linoleic acid); 0.01 mM for N-ethyl-N'-[2-[5-(4-methoxyphenyl)-2-thioformyl-1H-imidazol-4-yl]ethyl]-N-[(3R)-1-(1-methyl-1-phenylethyl)pyrrolidin-3-yl]sulfamide (versus substrate linoleic acid); 0.011 mM for N-[(3R)-1-(3,4-dichlorobenzyl)pyrrolidin-3-yl]-N'-[2-[5-(4-methoxyphenyl)-2-thioformyl-1H-imidazol-4-yl]ethyl]-N-methylsulfamide (versus substrate linoleic acid); 0.014 mM for 4-butyl-N-[2-[5-(4-methoxyphenyl)-2-thioformyl-1H-imidazol-4-yl]ethyl]piperazine-1-sulfonamide (versus substrate linoleic acid); 0.031 mM for N'-[2-[5-(4-methoxyphenyl)-2-phenyl-1H-imidazol-4-yl]ethyl]-N-methyl-N-[(3R)-1-phenoxypyrrolidin-3-yl]sulfamide (versus substrate linoleic acid); 0.036 mM for 4-(3,4-dichlorophenyl)-N-[2-[5-(4-methoxyphenyl)-2-thioformyl-1H-imidazol-4-yl]ethyl]piperazine-1-sulfonamide (versus substrate linoleic acid); 0.038 mM for N'-[2-[5-(4-methoxyphenyl)-2-thioformyl-1H-imidazol-4-yl]ethyl]-N-methyl-N-[(3R)-1-phenoxypyrrolidin-3-yl]sulfamide (versus substrate linoleic acid); 0.045 mM for 4-(2-chlorophenyl)-N-[2-[5-(4-methoxyphenyl)-2-thioformyl-1H-imidazol-4-yl]ethyl]piperazine-1-sulfonamide (versus substrate linoleic acid); 0.05 mM for 4-butyl-N-[2-[5-(4-methoxyphenyl)-2-thioformyl-1H-imidazol-4-yl]ethyl]piperazine-1-sulfonamide (versus substrate arachidonic acid); 0.055 mM for 4-(3,4-dichlorophenyl)-N-[2-[5-(4-methoxyphenyl)-2-phenyl-1H-imidazol-4-yl]ethyl]piperazine-1-sulfonamide (versus substrate linoleic acid); 0.08 mM for N'-[2-[5-(4-methoxyphenyl)-2-phenyl-1H-imidazol-4-yl]ethyl]-N-methyl-N-[(3S)-1-phenoxypyrrolidin-3-yl]sulfamide (versus substrate linoleic acid); 0.083 mM for N-[(3R)-1-(3,4-dichlorobenzyl)pyrrolidin-3-yl]-N'-[2-[5-(4-methoxyphenyl)-2-thioformyl-1H-imidazol-4-yl]ethyl]-N-methylsulfamide (versus substrate arachidonic acid); 0.083 mM for N-[2-[5-(4-methoxyphenyl)-2-phenyl-1H-imidazol-4-yl]ethyl]-N'-[(3R)-1-phenoxypyrrolidin-3-yl]sulfamide (versus substrate linoleic acid); 0.091 mM for N-[2-[5-(4-methoxyphenyl)-2-thioformyl-1H-imidazol-4-yl]ethyl]-4-pentylpiperazine-1-sulfonamide (versus substrate linoleic acid); 0.132 mM for 4-(2-chlorophenyl)-N-[2-[5-(4-methoxyphenyl)-2-thioformyl-1H-imidazol-4-yl]ethyl]piperazine-1-sulfonamide (versus substrate arachidonic acid); 0.132 mM for N-ethyl-N'-[2-[5-(4-methoxyphenyl)-2-thioformyl-1H-imidazol-4-yl]ethyl]-N-[(3R)-1-(1-methyl-1-phenylethyl)pyrrolidin-3-yl]sulfamide (versus substrate arachidonic acid); 0.133 mM for 4-(3,4-dichlorophenyl)-N-[2-[5-(4-methoxyphenyl)-2-thioformyl-1H-imidazol-4-yl]ethyl]piperazine-1-sulfonamide (versus substrate arachidonic acid); 0.186 mM for N'-[2-[5-(4-methoxyphenyl)-2-phenyl-1H-imidazol-4-yl]ethyl]-N-methyl-N-[(3R)-1-phenoxypyrrolidin-3-yl]sulfamide (versus substrate arachidonic acid); 0.212 mM for N-[2-[5-(4-methoxyphenyl)-2-phenyl-1H-imidazol-4-yl]ethyl]-4-phenylpiperazine-1-sulfonamide (versus substrate linoleic acid); 0.272 mM for N-[2-[5-(4-methoxyphenyl)-2-phenyl-1H-imidazol-4-yl]ethyl]-N'-[(3S)-1-phenoxypyrrolidin-3-yl]sulfamide (versus substrate linoleic acid); 0.375 mM for N'-[2-[5-(4-methoxyphenyl)-2-thioformyl-1H-imidazol-4-yl]ethyl]-N-methyl-N-[(3R)-1-phenoxypyrrolidin-3-yl]sulfamide (versus substrate arachidonic acid); 0.378 mM for 4-(3,4-dichlorophenyl)-N-[2-[5-(4-methoxyphenyl)-2-phenyl-1H-imidazol-4-yl]ethyl]piperazine-1-sulfonamide (versus substrate arachidonic acid)
IC50: 0.646 mM for N-[2-[5-(4-methoxyphenyl)-2-thioformyl-1H-imidazol-4-yl]ethyl]-4-pentylpiperazine-1-sulfonamide (versus substrate arachidonic acid); 0.719 mM for N-[2-[5-(4-methoxyphenyl)-2-phenyl-1H-imidazol-4-yl]ethyl]-N'-[(3R)-1-phenoxypyrrolidin-3-yl]sulfamide (versus substrate arachidonic acid); 0.75 mM for N-ethyl-N-[(3R)-1-[1-(4-fluorophenyl)ethyl]pyrrolidin-3-yl]-N'-[2-[5-(4-methoxyphenyl)-2-thioformyl-1H-imidazol-4-yl]ethyl]sulfamide (versus substrate arachidonic acid); 0.822 mM for N'-[2-[5-(4-methoxyphenyl)-2-phenyl-1H-imidazol-4-yl]ethyl]-N-methyl-N-[(3S)-1-phenoxypyrrolidin-3-yl]sulfamide (versus substrate arachidonic acid); 2.41 mM for N-[2-[5-(4-methoxyphenyl)-2-phenyl-1H-imidazol-4-yl]ethyl]-N'-[(3S)-1-phenoxypyrrolidin-3-yl]sulfamide (versus substrate arachidonic acid); 3.211 mM for 4-pentyl-N-[2-(5-phenyl-2-pyridin-4-yl-1H-imidazol-4-yl)ethyl]benzenesulfonamide (versus substrate arachidonic acid); 3.45 mM for N-[2-[5-(4-methoxyphenyl)-2-phenyl-1H-imidazol-4-yl]ethyl]-4-phenylpiperazine-1-sulfonamide (versus substrate arachidonic acid); 5.321 mM for 4-pentyl-N-[2-(5-phenyl-2-pyridin-2-yl-1H-imidazol-4-yl)ethyl]benzenesulfonamide (versus substrate arachidonic acid)
Names used: 15-lipoxygenase; 15-LO